Malonyl-CoA biosynthesis in Edwardsiella ictaluri (strain 93-146)

Class: Lipid metabolism

Sub-pathway: malonyl-CoA from acetyl-CoA
Step 1 of 1: Acetyl-coenzyme A carboxylase carboxyl transferase subunit alpha, gene accA (NT01EI_0855), UniProt C5B7S4, EC 2.1.3.15
  N(6)-carboxybiotinyl-L-lysyl-[protein] + acetyl-CoA = N(6)-biotinyl-L-lysyl-[protein] + malonyl-CoA [RHEA:54728]
  Location: Cytoplasm
  Evidence for the pathway: by sequence model
